Equation: 2-methoxy-5-methyl-6-all-trans-decaprenyl-1,4-benzoquinone + NADH + O2 = 3-demethylubiquinone-10 + NAD(+) + H2O
Participants:
- 2-methoxy-5-methyl-6-all-trans-decaprenyl-1,4-benzoquinone [2-decaprenyl-6-methoxy-3-methyl-1,4-benzoquinone]: CHEBI:50772; formula C58H88O3, charge 0; SMILES COC1=CC(=O)C(C)=C(C/C=C(\C)CC/C=C(\C)CC/C=C(\C)CC/C=C(\C)CC/C=C(\C)CC/C=C(\C)CC/C=C(\C)CC/C=C(\C)CC/C=C(\C)CCC=C(C)C)C1=O
- NADH [NADH(2−)]: CHEBI:57945; formula C21H27N7O14P2, charge -2; SMILES NC(=O)C1=CN([C@@H]2O[C@H](COP(=O)([O-])OP(=O)([O-])OC[C@H]3O[C@@H](n4cnc5c(N)ncnc54)[C@H](O)[C@@H]3O)[C@@H](O)[C@H]2O)C=CC1
- O2 [dioxygen]: CHEBI:15379; formula O2, charge 0; SMILES O=O
- 3-demethylubiquinone-10 [3-demethylubiquinone-10(1−)]: CHEBI:231824; formula C58H87O4, charge -1; SMILES COC1=C([O-])C(=O)C(C)=C(C/C=C(\C)CC/C=C(\C)CC/C=C(\C)CC/C=C(\C)CC/C=C(\C)CC/C=C(\C)CC/C=C(\C)CC/C=C(\C)CC/C=C(\C)CCC=C(C)C)C1=O
- NAD(+) [NAD(1−)]: CHEBI:57540; formula C21H26N7O14P2, charge -1; SMILES NC(=O)c1ccc[n+]([C@@H]2O[C@H](COP(=O)([O-])OP(=O)([O-])OC[C@H]3O[C@@H](n4cnc5c(N)ncnc54)[C@H](O)[C@@H]3O)[C@@H](O)[C@H]2O)c1
- H2O [water]: CHEBI:15377; formula H2O, charge 0; SMILES O
Reaction SMILES (left to right): COC1=CC(=O)C(C)=C(C/C=C(\C)CC/C=C(\C)CC/C=C(\C)CC/C=C(\C)CC/C=C(\C)CC/C=C(\C)CC/C=C(\C)CC/C=C(\C)CC/C=C(\C)CCC=C(C)C)C1=O.NC(=O)C1=CN([C@@H]2O[C@H](COP(=O)([O-])OP(=O)([O-])OC[C@H]3O[C@@H](N4C=NC5=C4N=CN=C5N)[C@H](O)[C@@H]3O)[C@@H](O)[C@H]2O)C=CC1.O=O>>COC1=C([O-])C(=O)C(C)=C(C/C=C(\C)CC/C=C(\C)CC/C=C(\C)CC/C=C(\C)CC/C=C(\C)CC/C=C(\C)CC/C=C(\C)CC/C=C(\C)CC/C=C(\C)CCC=C(C)C)C1=O.NC(=O)C1=CC=C[N+]([C@@H]2O[C@H](COP(=O)([O-])OP(=O)([O-])OC[C@H]3O[C@@H](N4C=NC5=C4N=CN=C5N)[C@H](O)[C@@H]3O)[C@@H](O)[C@H]2O)=C1.[H]O[H]
Status: approved, chemically balanced.
Specific form of: a 5-methoxy-2-methyl-3-(all-trans-polyprenyl)benzoquinone + NADH + O2 = a 3-demethylubiquinone + NAD(+) + H2O (RHEA:81211)

Literature: PMID:38425362

Enzyme classification: EC 1.14.13.253, 3-demethoxyubiquinone 3-hydroxylase (NADH)
Gene Ontology function: GO:0160224 3-demethoxyubiquinone 3-hydroxylase (NADH) activity
Rhea entry RHEA:82859.
